Regulon: LiuR regulon
Organism: Delftia acidovorans SPH-1
Source: RegPrecise 3
Regulator type: Transcription factor
Regulation mode: repressor
Size: 15 genes in 4 operons
Method: comparative genomics reconstruction; positions are relative to the first gene's start codon
Biological process: Branched-chain amino acid degradation
Regulator family: MerR
Regulator locus tag: Daci_5993
Regulog: LiuR - Comamonadaceae

Regulated operons:
Operon paaI-liuA-cah-aceK-ivdA-Daci_5987-Daci_5986-ivdC-Daci_5984
  Sites: ATTGACGTTTACGTAAAC at -37 (score 6.6); GTTTACGTAAACGTAATT at -31 (score 5)
  paaI (Daci_5992): Phenylacetic acid degradation protein paaI
  liuA (Daci_5991): Isovaleryl-CoA dehydrogenase (EC 1.3.99.10); Acyl-CoA dehydrogenase, short-chain specific (EC 1.3.99.2)
  cah (Daci_5990): Carbonic anhydrase (EC 4.2.1.1)
  aceK (Daci_5989): Isocitrate dehydrogenase phosphatase (EC 2.7.11.5)/kinase (EC 3.1.3.-)
  ivdA (Daci_5988): Acetyl-CoA C-acyltransferase (EC 2.3.1.16)
  Daci_5987: pyridoxamine 5'-phosphate oxidase-related, FMN-binding
  Daci_5986: Dehydrogenases with different specificities (related to short-chain alcohol dehydrogenases)
  ivdC (Daci_5985): Isovaleryl-CoA dehydrogenase (EC 1.3.99.10); Acyl-CoA dehydrogenase, short-chain specific (EC 1.3.99.2)
  Daci_5984: Alpha/beta hydrolase fold (EC 3.8.1.5)
Operon liuR
  Site: ATTGACGTTAACGTCAAC at -46 (score 6.4)
  liuR (Daci_5993): Predicted transcriptional regulator LiuR of leucine degradation pathway, MerR family
Operon etfB-etfA-livK-acdH
  Sites: ATTTCGGTTTACGTAAAC at -50 (score 5.2); GTTTACGTAAACGTCAAT at -44 (score 5.3)
  etfB (Daci_2390): Electron transfer flavoprotein, beta subunit
  etfA (Daci_2391): Electron transfer flavoprotein, alpha subunit
  livK (Daci_2392): Branched-chain amino acid ABC transport system, periplasmic binding component
  acdH (Daci_2393): Acyl-CoA dehydrogenase (EC 1.3.99.3)
Operon paaH
  Site: AGTTACGTTTACGTCAAC at -42 (score 5.6)
  paaH (Daci_4744): 3-hydroxyacyl-CoA dehydrogenase
